Organism: Homo sapiens

Regulation collected from pathway and interaction resources:
- FOXP3 (Forkhead box protein P3) regulates transcription of [this gene product] [HTRIdb; PMID 20554955]

Intercellular roles and location: adhesion, cell adhesion, cell surface, ecm, plasma membrane, plasma membrane transmembrane, receptor, secreted, transmembrane, transmembrane predicted

Target: CNTNAP3
Identifier: Q9BZ76
Protein name: Contactin-associated protein-like 3